7,8-dihydroneopterin triphosphate biosynthesis in Jannaschia sp. (strain CCS1)

Class: Cofactor biosynthesis

Sub-pathway: 7,8-dihydroneopterin triphosphate from GTP
Step 1 of 1: GTP cyclohydrolase FolE2, gene folE2 (Jann_1857), UniProt Q28R88, EC 3.5.4.16
  GTP + H2O = 7,8-dihydroneopterin 3'-triphosphate + formate + H(+) [RHEA:17473]
  Function: Converts GTP to 7,8-dihydroneopterin triphosphate.
  Evidence for the pathway: by sequence model
